Calnexin (gene CANX, UniProt P27824, HMDBP07535, locus 5q35); also called IP90, Major histocompatibility complex class I antigen-binding protein p88, p90

Organism: Homo sapiens
Location: Melanosome; Endoplasmic reticulum membrane; Single-pass type I membrane protein
General function: Involved in calcium ion binding
Specific function: Calcium-binding protein that interacts with newly synthesized glycoproteins in the endoplasmic reticulum. It may act in assisting protein assembly and/or in the retention within the ER of unassembled protein subunits. It seems to play a major role in the quality control apparatus of the ER by the retention of incorrectly folded proteins
Domains: Calreticulin (PF00262)

Associated metabolites:
Calcium

Gene Ontology:
Component: intracellular membrane-bounded organelle; membrane-bounded organelle; organelle; endoplasmic reticulum
Function: calcium ion binding; unfolded protein binding; ion binding; cation binding; metal ion binding; binding; protein binding
Process: macromolecule metabolic process; protein folding; cellular protein metabolic process; metabolic process; protein metabolic process

References:
PMID 14702039, PMID 15489334, PMID 19608861, PMID 18669648, PMID 19690332, PMID 18691976, PMID 19369195, PMID 17081983, PMID 17924679, PMID 18088087, PMID 19413330, PMID 17081065, PMID 12643545, PMID 18318008, PMID 16083285, PMID 19007248, PMID 1286667, PMID 16565220, PMID 19367720, PMID 8486646, PMID 8136357, PMID 8055875, PMID 1326756